Organism: Parabacteroides distasonis (strain ATCC 8503 / DSM 20701 / CIP 104284 / JCM 5825 / NCTC 11152)

Sub-pathway: 1-deoxy-D-xylulose 5-phosphate from D-glyceraldehyde 3-phosphate and pyruvate
Step 1 of 1: 1-deoxy-D-xylulose-5-phosphate synthase, gene dxs (BDI_2664), UniProt A6LFB9, EC 2.2.1.7
  D-glyceraldehyde 3-phosphate + pyruvate + H(+) = 1-deoxy-D-xylulose 5-phosphate + CO2 [RHEA:12605]
  Cofactors: Mg(2+), thiamine diphosphate
  Evidence for the pathway: by sequence model

Pathway: 1-deoxy-D-xylulose 5-phosphate biosynthesis (metabolic intermediate biosynthesis) in Parabacteroides distasonis (strain ATCC 8503 / DSM 20701 / CIP 104284 / JCM 5825 / NCTC 11152).
